ZNF576
Organism: Homo sapiens
Identifier: Q9H609
Protein name: Zinc finger protein 576

Regulation collected from pathway and interaction resources:
- Binding partners, no direction known: AP4B1 [HuRI, IntAct; PMID 25416956, 31515488, 32296183]; SH3GLB1 [HuRI, IntAct; PMID 25416956, 32296183]

Intercellular roles and location: intracellular